Pathway figure: Proton pump inhibitors attenuate myofibroblast formation associated with thyroid eye disease through the aryl hydrocarbon receptor
Paper: Proton pump inhibitors attenuate myofibroblast formation associated with thyroid eye disease through the aryl hydrocarbon receptor. Christine L. Hammond, et al. PLoS One. 2019;14(9):e0222779. PMC6752849, F10
Automatic matches of the figure's words to Homo sapiens gene names (unchecked): GSK3B, AHR, CTNNB1

Caption: This is a simplified model of the potential interactions of TGFβ, AHR, and Wnt signaling pathways in TED, and how the PPIs may be signaling through AHR affecting Wnt signaling and preventing TGFβ-myofibroblast formation. TGFβ signaling induces myofibroblast formation through a few different pathways, one of which is the β-catenin/Wnt signaling pathway. TGFβ can directly phosphorylate GSK3β allowing β-catenin to enter the nucleus and promote the transcription of genes important for myofibroblast formation. Signaling through the AHR with PPIs or FICZ inhibits phosphorylation of GSK3β, thereby maintaining GSK3β and β-catenin in the destruction complex retained in the cytoplasm and blocking the transcription of β-catenin upregulated genes. Without β-catenin activated genes, myofibroblast formation is inhibited.
